SOAT1 (Homo sapiens): relations recorded in KEGG
These relations were computed from reaction records, so a cited paper may support only one of the underlying steps.

SOAT1 catalyses a step that follows the step catalysed by AANAT; ACAA1; ACAA2; ACAT1; ACOT12; ACOT2; ACOT4; ACSL4; ACSM5 [PMID 9020103]; ACSS2; AKR1B10; ALAS1; ALAS2; ALDH6A1; ASAH1; AWAT2; BAAT; CERS1; CES5A; CHAT; COASY; CPT1A [PMID 9020103, 9691089, 9857049]; CPT1B [PMID 9020103, 9344464, 9857049]; CPT1C [PMID 9020103, 9857049]; CPT2 [PMID 1528846, 9020103, 9857049].
SOAT1 catalyses a step that follows the step catalysed by CYP7A1; DLAT; DLD; DLST; ELOVL6; GCAT; GNPAT; GNPNAT1; GPAT3; HGSNAT; HIBCH; JMJD7-PLA2G4B; LPCAT2; LPCAT3; LPCAT4; LPGAT1; MBOAT1; MBOAT7; NAGS; NAT1; NAT2; OGDH; OGDHL; PAFAH2; PDHB.
SOAT1 catalyses a step that follows the step catalysed by PIGW; PLA2G10; PLA2G12A; PLA2G12B; PLA2G1B; PLA2G2A; PLA2G2C; PLA2G2D; PLA2G2E; PLA2G2F; PLA2G3; PLA2G4A; PLA2G4B; PLA2G4E; PLA2G5; PLA2G6; PLB1; PPT1; SAT2; SCP2; SLC27A5; SPTLC1; SUCLA2; SUCLG1; SUCLG2.
SOAT1 catalyses a step that follows the step catalysed by TAFAZZIN.
SOAT1 catalyses a step that precedes the step catalysed by AACS [PMID 7061490, 8049197, 8407899, 9020103, 9756920, 9857049 and 9 more]; AANAT; AASDHPPT [PMID 8049197, 8407899, 9756920, 10438503, 11286508, 11584272 and 3 more]; ACAA1 [PMID 6766863, 8407899, 8584017, 9020103, 9857049, 11330072 and 1 more]; ACAA2 [PMID 8407899, 8584017, 9020103, 9857049, 15850387, 18371312]; ACAT1 [PMID 5725512, 8407899, 8584017, 9020103, 9857049, 15850387 and 1 more]; ACOT2; ACSL4 [PMID 8049197, 8407899, 9756920, 9784915, 10438503, 10479480 and 9 more]; ACSM5 [PMID 9020103, 9857049]; ACSS2 [PMID 8049197, 8407899, 9020103, 9756920, 9857049, 10438503 and 6 more]; AKR1B10; ALAS1; ALAS2; ALDH6A1 [PMID 1527093, 9020103, 9857049, 10947204]; ASAH1; AWAT2; BAAT [PMID 8407899, 9153233, 10092594, 10578051, 10817395, 10884298 and 8 more]; CERS1; CES5A; CH25H; COASY; CPT1A [PMID 44, 3955080, 7551818, 7977144, 8214594, 8407899 and 33 more]; CPT1B [PMID 44, 3955080, 7551818, 7977144, 8214594, 8407899 and 33 more]; CPT1C [PMID 44, 3955080, 7551818, 7977144, 8214594, 8407899 and 32 more]; CPT2 [PMID 44, 1528846, 3955080, 7551818, 7977144, 8214594 and 33 more].
SOAT1 catalyses a step that precedes the step catalysed by CYP11A1; CYP27A1; CYP46A1; CYP7A1; DLAT; DLD [PMID 2365818, 3718468, 9020103, 9621512, 9857049]; DLST; ELOVL6; GCAT; GNPAT; GPAT3; HIBCH; JMJD7-PLA2G4B; LPCAT2; LPCAT3; LPCAT4; LPGAT1; MBOAT1; MBOAT7; NAGS; OGDH; OGDHL; PAFAH2; PDHB; PIGW.
SOAT1 catalyses a step that precedes the step catalysed by PLA2G10; PLA2G12A; PLA2G12B; PLA2G1B; PLA2G2A; PLA2G2C; PLA2G2D; PLA2G2E; PLA2G2F; PLA2G3; PLA2G4A; PLA2G4B; PLA2G4E; PLA2G5; PLA2G6; PLB1; PPT1; SAT2; SCP2 [PMID 9020103, 9857049, 10706581]; SLC27A5 [PMID 6639941, 8049197, 8407899, 9020103, 9756920, 9857049 and 12 more]; SPTLC1; STS; SUCLA2; SUCLG1; SUCLG2.
SOAT1 catalyses a step that precedes the step catalysed by SULT2A1; SULT2B1; TAFAZZIN.